Caption: (a) Synthesis pathway of phenazine metabolites with half-wave redox potentials (E1/2) relative to Ag/AgCl at pH 7. (b) A schematic of the sensor fabrication and functionalization process: The 3-electrode pattern is created by laser engraving machine, then the working electrode (WE) was functionalized with Pt nanoparticles, following electrodeposition silver (Ag) on the reference electrode (RE). Finally, the sensor is spin-coated with Nafion membrane and attached to the connector for electrochemical testing. Two sets of electrochemical tests are performed using the sensors: in vitro analysis with broth and simulating medium (WSM) and long-term monitoring of colony biofilms on agar. Example pictures of the as-fabricated sensor and after attachment to the test connector are shown.
Paper: Electrochemical Sensors based on MoSx-functionalized Laser Induced Graphene for Real-time Monitoring of Phenazines produced by Pseudomonas aeruginosa. Keren Zhou, et al. Adv Healthc Mater. ;11(19):e2200773-e2200773. PMC9547893, F1
Pathway figure: Electrochemical Sensors based on MoSx-functionalized Laser Induced Graphene for Real-time Monitoring of Phenazines produced by Pseudomonas aeruginosa
